Kanamycin sulfate (USP)
KEGG drug D00866
Also called: Kanamycin monosulfate (JP19); Kantrex (TN)

Properties:
- Formula: C18H36N4O11. H2SO4
- Exact mass: 582.2054
- Mol weight: 582.58

Efficacy:
- Antibacterial, Protein biosynthesis inhibitor

Targets:
- 30S ribosomal subunit

Pathways of the targets:
- Ribosome (ko03010)

Class:
- Antibacterial
- DG01447  Aminoglycoside antibiotic
- DG01966  Antitubercular

Classification:
- Anatomical Therapeutic Chemical (ATC) classification > A ALIMENTARY TRACT AND METABOLISM > A07 ANTIDIARRHEALS, INTESTINAL ANTIINFLAMMATORY/ANTIINFECTIVE AGENTS > A07A INTESTINAL ANTIINFECTIVES > A07AA Antibiotics > A07AA08 Kanamycin
- Anatomical Therapeutic Chemical (ATC) classification > J ANTIINFECTIVES FOR SYSTEMIC USE > J01 ANTIBACTERIALS FOR SYSTEMIC USE > J01G AMINOGLYCOSIDE ANTIBACTERIALS > J01GB Other aminoglycosides > J01GB04 Kanamycin
- Anatomical Therapeutic Chemical (ATC) classification > S SENSORY ORGANS > S01 OPHTHALMOLOGICALS > S01A ANTIINFECTIVES > S01AA Antibiotics > S01AA24 Kanamycin
- Therapeutic category of drugs in Japan > 6  Agents against pathologic organisms and parasites > 61  Antibiotics > 612  Acting mainly on gram-negative bacteria > 6123  Amino sugars
- Drug groups > Antibacterial > DG01447  Aminoglycoside antibiotic > DG00085  Kanamycin
- Drug groups > Antibacterial > DG01966  Antitubercular > DG00085  Kanamycin
- Drug classes > Antibacterial > DG01447  Aminoglycoside antibiotic
- Antimicrobials > Antibacterials > Protein biosynthesis inhibitor > Aminoglycoside
- Drugs listed in the Japanese Pharmacopoeia > Chemicals

Comment:
- Same as: C08046
- Therapeutic category: 6123
- ATC code: A07AA08 J01GB04 S01AA24
- Chemical structure group: DG00085
- Product (DG00085): D00866<JP> D03262<JP>

Cross-references:
- CAS: 25389-94-0
- PubChem: 7847931
- ChEBI: 6109
- LigandBox: D00866
- J-GLOBAL: J203.663K
